Relations of Homo sapiens LRRC37A2 in Comparative Toxicogenomics Database, through Pathway Commons
Pathway Commons computed the links between genes from records about chemicals. Many just mean that two genes share a chemical or a treatment in the cited papers.

LRRC37A2 has its expression controlled by INS [PMID 28628672].
LRRC37A2 is affected by 3-isobutyl-1-methyl-7H-xanthine [PMID 28628672]; 4,4'-sulfonyldiphenol [PMID 28628672]; N(alpha)-methyl-L-tryptophan [PMID 31054353]; benzo[a]pyrene diol epoxide I [PMID 26238291]; bisphenol A [PMID 28628672]; bisphenol F [PMID 28628672]; cadmium atom [PMID 24376830]; dexamethasone [PMID 28628672]; doxorubicin [PMID 29803840]; indometacin [PMID 28628672]; thimerosal [PMID 27188386].